Type: protein
Organism: Homo sapiens

Targets:
1. [this protein] up-regulates Viral_budding (phenotype) (indirect). PMID 30989108
2. [this protein] is a component of ESCRT-III (complex). PMID 26775243

Regulator: CHMP2A
Identifier: O43633
Protein name: Charged multivesicular body protein 2a